# SETMAR
Organism: Homo sapiens
Identifier: Q53H47
Protein name: Histone-lysine N-methyltransferase SETMAR

Regulation collected from pathway and interaction resources:
CHEK1 (Serine/threonine-protein kinase Chk1) inhibits SETMAR [PhosphoSite, REACH, SIGNOR, Sparser, iPTMnet; PMID 22231448, 25024738]
SOX11 (Transcription factor SOX-11) induces transcription of SETMAR [GOA; PMID 21124928]
Phosphorylation at Ser508 by CHEK1 [PhosphoSite, REACH, SIGNOR, Sparser; PMID 25024738]
Binding partners, no direction known: SETMAR [HINT, HPRD, Lit-BM-17; PMID 20521842, 16169070, 20416268]

Intercellular roles and location: intracellular